UDP-D-apiose biosynthesis (from UDP-D-glucuronate)

Organisms with evidence: Arabidopsis thaliana, Petroselinum crispum
Source: PlantCyc 17.0

Identifier: PWY-5113
Pathway class: UDP-sugar Biosynthesis
Expected taxonomic range: Embryophyta
References: PMID 12969423, 775936, 16549428, 15134748, 8798473

Summary:
General Information: D-Apiose is the only plant cell wall monosaccharide with a branched carbon skeleton. In higher plant, it is mainly found as a component of the rhamnogalacturonan II (RGII) pectin fraction of the primary cell walls. In this pectic polysaccharide, D-apiose acts as attachment point for two complex side chains of RGII [PMID 8798473]. The linkage occurs through the formation of a cyclic diester from the hydroxyl groups of the furanose ring of D-apiose with borate, a micronutrient specifically needed by higher plants. The two remaining hydroxyl groups of the RGII-bound borate diester react with a second D-apiose residue from another RGII chain to form a borate tetraester [PMID 8798473, 10224062]. To date, the pathway leading to the incorporation of D-apiose into this polysaccharide remains largely unknown. Before incorporation the sugar is however activated in the form of UDP-D-apiose from the decarboxylation of UDP-D-glucuronate (this pathway). This reaction occurs in a single enzymatic reaction which involves the decarboxylation of the substrate, followed by re-arrangement of the carbon skeleton and ring contraction. The mechanism of formation of UDP-D-apiose has been proposed in [PMID 12969423]. Enzymatic steps: The enzyme responsible for the formation of UDP-D-apiose was shown to also catalyze the synthesis of UDP-D-xylose, and is commonly known as UDP-D-glucuronate decarboxylase or UDP-apiose/UDP-xylose synthase [PMID 12969423]. The UDP-apiose/UDP-xylose ratio for the Arabidopsis enzyme was determined to be 0.6. The same enzyme was strongly inhibited by UDP-D-galacturonate [PMID 12969423].

Reaction steps:
1. H+ + UDP-α-D-glucuronate => UDP-D-apiose + CO2 (EC 4.1.1; RXN-7770)
   enzyme: UDP-D-apiose synthase [Arabidopsis thaliana], encoded by AT2G27860; evidence: PMID 12969423. Note: This Arabidopsis thaliana enzyme was isolated through sequence analysis with a variety of genes encoding UDP-D-glucuronate decarboxylases from several species. The protein's function was confirmed by heterologously expressing the Arabidopsis AXS1 gene encoding the UDP-D-glucuronate decarboxylase in E. coli. Crude extracts of the AtAXS1-expressing E. coli cells were incubated with radiolabeled UDP-D-glucuronate and shown to produce both UDP-D-apiose and UDP-D-xylose. The enzyme was further purified and demonstrated a requirement for NAD+ for activity (NADP+ was ineffective). The enzyme was insensitive to EDTA, indicating a lack of requirement for divalent cations for AtAXS1 activity. In constrast with the parsley enzyme, the activity of the Arabidopsis protein is not stabilized by addition of DTT. UDP-D-glucose, UDP-D-galactose and UDP-D-xylose do not serve as substrate. While UDP-D-xylose acts as an inhibitor of AtAXS1 activity, the other two sugar nucleotides do not. Additionally, UDP-D-galactose has a strong inhibitory effect on the enzyme activity. While in the case of the parsley enzyme NH4+ was reported to inhibit the formation of UDP-D-apiose and stimulate UDP-D-xylose synthesis, (NH4)2SO4 was shown to inhibit AtAXS1 activity without affecting the apiose/xylose ratio (similar effects were observed with NH4Cl, KCl and MgCl2. The protein was shown to be cryosensitive: storage of the purified enzyme overnight at 0 to 25ºC resulted in 40 to 50% loss of activity, respectively. Storage at -20ºC and -80ºC in the presence of 50% glycerol led to a 50% and 74% decreased in activity over one week, respectively. The enzyme was completely inactivated by freezing in the absence of cryoprotectant.
   enzyme: UDP-D-apiose synthase [Petroselinum crispum], gene not recorded; inhibited by 2-sulfanylethan-1-ol, UDP, UTP, UDP-α-D-glucose, UDP-α-D-xylose, NADH; evidence: PMID 192551, 4333589. Note: An enzyme with UDP-D-apiose/UDP-D-xylose synthase activity (UDP-D-glucuronate decarboxylase) was isolated from cell suspension cultures of parsley (Petroselinum crispum) and shown to catalyse the decarboxylation of UDP-D-glucuronate to both UDP-D-apiose and UDP-D-xylose [PMID 195221, 4333589]. The enzyme was shown to be strongly inhibited by UDP and UDP-D-xylose. The enzyme is stable in the presence of DTT for about a month at -35ºC but loses about 50% of its activity at 2ºC after 96h. NH4 was shown to have inhibitory effects on apiose synthesis at pH 8.2 to 7.5 but stimulatory effects at pH 7.0 (whilst the ratio of apiose plus xylose remained constant).

Genes (1): AT2G27860
